Zeaxanthin diglucoside (cpd14693) in ModelSEED biochemistry

formula C52H76O12, charge 0, mass 892.0; SMILES CC1=C(/C=C/C(C)=C/C=C/C(C)=C/C=C/C=C(C)/C=C/C=C(C)/C=C/C2=C(C)C[C@@H](O[C@@H]3O[C@H](CO)[C@@H](O)[C@H](O)[C@H]3O)CC2(C)C)C(C)(C)C[C@H](O[C@@H]2O[C@H](CO)[C@@H](O)[C@H](O)[C@H]2O)C1; InChIKey DHNSFMNURMJEQV-OIBMWOCGSA-N

Synonyms: (3R,3'R)-3-(beta-D-glucopyranosyloxy)-beta,beta-caroten-3'-yl beta-D-glucopyranoside; (all-E,3R,3'R)-zeaxanthin di-beta-D-glucopyranoside; Zeaxanthin-beta-D-diglucoside; zeaxanthin bis(beta-D-glucoside); zeaxanthin-beta-D-diglucoside

KEGG C15969; MetaCyc CPD-11471; ChEBI 63067

Formed in:
- 2 UDP-glucose + Zeaxanthin <=> 2 UDP + 2 H+ + Zeaxanthin diglucoside (rxn07405, EC 2.4.1.276)
- zeaxanthin-beta-D-glucoside + UDP-GLUCOSE <=> UDP + H+ + Zeaxanthin diglucoside (rxn21028, EC 2.4.1.276)
- Zeaxanthin + 2 UDP-GLUCOSE <=> 2 UDP + 2 H+ + Zeaxanthin diglucoside (rxn22638, EC 2.4.1.276)
- UDP-glucose + zeaxanthin-beta-D-glucoside <=> UDP + H+ + Zeaxanthin diglucoside (rxn37026, EC 2.4.1.276)